# Calcium bromide (JAN)
KEGG drug D01723
Also called: Brocal (TN)

[Properties]
Formula: CaBr2
Exact mass: 197.7993
Mol weight: 199.89

[Efficacy]
Sedative-hypnotic

[Comment]
Bromides
Same as: C13189
Product (mixture): D04022<JP> D08769<JP>

[Cross-references]
CAS: 7789-41-5
PubChem: 7848786
NIKKAJI: J43.725E
